Pathway: peptidoglycan biosynthesis
Organism: Streptococcus pneumoniae (strain Taiwan19F-14)

Class: Cell wall biogenesis

Member: D-alanine--D-alanine ligase, gene ddl (SPT_1610), UniProt C1CST6, EC 6.3.2.4
  2 D-alanine + ATP = D-alanyl-D-alanine + ADP + phosphate + H(+) [RHEA:11224]
  Cofactors: Mg(2+), Mn(2+)
  Location: Cytoplasm
  Evidence for the pathway: by sequence model
Member: Phospho-N-acetylmuramoyl-pentapeptide-transferase, gene mraY (SPT_0387), UniProt C1CPL3, EC 2.7.8.13
  UDP-N-acetyl-alpha-D-muramoyl-L-alanyl-gamma-D-glutamyl-L-lysyl-D-alanyl-D-alanine + di-trans,octa-cis-undecaprenyl phosphate = Mur2Ac(oyl-L-Ala-gamma-D-Glu-L-Lys-D-Ala-D-Ala)-di-trans,octa-cis-undecaprenyl diphosphate + UMP [RHEA:21920]
  Cofactors: Mg(2+)
  Location: Cell membrane; Multi-pass membrane protein
  Evidence for the pathway: by sequence model
Member: UDP-N-acetylenolpyruvoylglucosamine reductase, gene murB (SPT_0885), UniProt C1CQW7, EC 1.3.1.98
  UDP-N-acetyl-alpha-D-muramate + NADP(+) = UDP-N-acetyl-3-O-(1-carboxyvinyl)-alpha-D-glucosamine + NADPH + H(+) [RHEA:12248]
  Cofactors: FAD
  Location: Cytoplasm
  Evidence for the pathway: by sequence model
Member: UDP-N-acetylmuramate--L-alanine ligase, gene murC (SPT_1459), UniProt C1CSE1, EC 6.3.2.8
  UDP-N-acetyl-alpha-D-muramate + L-alanine + ATP = UDP-N-acetyl-alpha-D-muramoyl-L-alanine + ADP + phosphate + H(+) [RHEA:23372]
  Location: Cytoplasm
  Function: Cell wall formation.
  Evidence for the pathway: by sequence model
Member: UDP-N-acetylmuramoylalanine--D-glutamate ligase, gene murD (SPT_0710), UniProt C1CQG4, EC 6.3.2.9
  UDP-N-acetyl-alpha-D-muramoyl-L-alanine + D-glutamate + ATP = UDP-N-acetyl-alpha-D-muramoyl-L-alanyl-D-glutamate + ADP + phosphate + H(+) [RHEA:16429]
  Location: Cytoplasm
  Evidence for the pathway: by sequence model
Member: UDP-N-acetylglucosamine--N-acetylmuramyl-(pentapeptide) pyrophosphoryl-undecaprenol N-acetylglucosamine transferase, gene murG (SPT_0711), UniProt C1CQG5, EC 2.4.1.227
  Mur2Ac(oyl-L-Ala-gamma-D-Glu-L-Lys-D-Ala-D-Ala)-di-trans,octa-cis-undecaprenyl diphosphate + UDP-N-acetyl-alpha-D-glucosamine = beta-D-GlcNAc-(1->4)-Mur2Ac(oyl-L-Ala-gamma-D-Glu-L-Lys-D-Ala-D-Ala)-di-trans,octa-cis-undecaprenyl diphosphate + UDP + H(+) [RHEA:23192]
  Location: Cell membrane; Peripheral membrane protein; Cytoplasmic side
  Function: Cell wall formation. Catalyzes the transfer of a GlcNAc subunit on undecaprenyl-pyrophosphoryl-MurNAc-pentapeptide (lipid intermediate I) to form undecaprenyl-pyrophosphoryl-MurNAc-(pentapeptide)GlcNAc (lipid intermediate II).
  Evidence for the pathway: by sequence model
Member: Glutamate racemase, gene murI (SPT_1798), UniProt C1CTB1, EC 5.1.1.3
  L-glutamate = D-glutamate [RHEA:12813]
  Function: Provides the (R)-glutamate required for cell wall biosynthesis.
  Evidence for the pathway: by sequence model
